7,3'-dihydroxy-4'-methoxyisoflavone
organism not stated, Comparative Toxicogenomics Database, MeSH C121707

7,3'-dihydroxy-4'-methoxyisoflavone binds to protein:
- ESR1, ESR2 (PMID 20686605)

Interactions in context:
- 7,3'-dihydroxy-4'-methoxyisoflavone inhibits the reaction [Estradiol binds to ESR1 protein] (PMID 20686605)
- 7,3'-dihydroxy-4'-methoxyisoflavone inhibits the reaction [Estradiol binds to ESR2 protein] (PMID 20686605)
